Alpha6Beta4Integrin
Source: NetPath, through Pathway Commons. Organism: Homo sapiens.
The pairs below are inferred automatically from reactions and complexes. Any citations are for those, not for the pair itself.

Network:
AKT1 changes the state of BAD [PMID 9346240, 9381178, 9580112, 9636168, 9651683, 10082559 and 121 more].
CASP3 changes the state of AKT1 [PMID 10579725].
MTOR changes the state of EIF4EBP1 [PMID 9204908, 9465032, 10364159, 10872469, 10942774, 11297505 and 218 more].
PIK3R1 changes the state of AKT1 [PMID 1372019, 1374684, 1381348, 1652056, 2466336, 2833705 and 1447 more].
SRC changes the state of PTK2 [PMID 7529876, 7597091, 8051157, 8824286, 9388267, 9706149 and 352 more].
AKT1 controls phosphorylation of BAD [PMID 9346240, 9381178, 9580112, 9636168, 9651683, 10082559 and 118 more]; MST1R [PMID 12919677, 14505491, 20736484, 23312004].
EPHB2 controls phosphorylation of ITGB4 [PMID 18974120].
MET controls phosphorylation of ITGB4 [PMID 11733063].
MTOR controls phosphorylation of EIF4EBP1 [PMID 9204908, 9465032, 10364159, 10872469, 10942774, 11297505 and 218 more].
PIK3R1 controls phosphorylation of AKT1 [PMID 8524413, 8617294, 8978681, 9065430, 9108028, 9109420 and 1285 more].
PRKCA controls phosphorylation of ITGB4 [PMID 8698818, 10477766, 12919677, 15121854, 17615294, 19005215 and 14 more].
PRKCD controls phosphorylation of ITGA6, ITGB4 [PMID 11389095, 12919677].
SRC controls phosphorylation of PTK2 [PMID 7529876, 7597091, 8051157, 8824286, 9748249, 10446041 and 336 more].
Found in complexes with one another: PIK3CA, PIK3CB, PIK3CD, PIK3CG, PIK3R1, PIK3R2, PIK3R3 [PMID 9113989, 10372961, 10508235, 11114738, 13678960, 14681455 and 10 more].
Found in complexes with one another: LAMA1, LAMB1, LAMC1 [PMID 10671376, 14681455, 17453709].
Found in complexes with one another: LAMA2, LAMB2, LAMC1 [PMID 10671376, 14681455, 17453709].
Found in complexes with one another: LAMA5, LAMB1, LAMC1 [PMID 10671376, 14681455, 17453709].
Found in complexes with one another: LAMA2, LAMB1 [PMID 14681455, 17453709].
Found in complexes with one another: LAMA5, LAMB2 [PMID 10671376, 14681455, 17453709].
Found in complexes with one another: LAMA3, LAMB3, LAMC2 [PMID 14681455, 17453709].
Found in complexes with one another: ITGA6, ITGB4 [PMID 2649503, 7556090, 10671376, 10711425, 10811835, 11684709 and 4 more].
ABL1 interacts with TP73 [PMID 10391250, 10391251, 11278685, 12070014, 19442657, 25893286].
AR interacts with EGFR [PMID 12534934, 15288768, 15305378, 18358509].
CD151 interacts with ITGA6 [PMID 10811835, 11884516, 33961781, 35271311].
Each of CLCA1, CLCA2 interacts with ITGB4 [PMID 12110680, 14512419, 15987802].
COL17A1 interacts with DSP, PLEC [PMID 12482924]; DST [PMID 10637308, 12482924]; ITGA6 [PMID 7790367, 9500991, 9856810]; ITGB4 [PMID 9087447, 9500991, 9660880, 12482924].
DST interacts with ERBIN [PMID 11375975]; ITGB4 [PMID 10637308, 12482924, 14517317, 19403692].
EGFR interacts with ITGA6 [PMID 11684709]; ITGB4 [PMID 11684709, 24189400].
EIF4E interacts with EIF4EBP1 [PMID 7651417, 7935836, 10022874, 10364159, 10394359, 10405182 and 43 more].
EIF6 interacts with ITGB4 [PMID 9374518].
ERBB2 interacts with ITGA6 [PMID 9344587, 11331299]; ITGB4 [PMID 9344587, 10744756, 11331299, 11375975]; PIK3R1 [PMID 7531698, 9756944, 11331299, 12896906, 15579904, 16273093 and 4 more].
ERBIN interacts with ITGB4 [PMID 11375975].
FYN interacts with ITGB4 [PMID 11684709].
GRB2 interacts with PTK2 [PMID 7597091, 7997267, 8649427, 8816475, 9148935, 9374537 and 8 more]; SHC1 [PMID 7505797, 7514169, 7515480, 7516467, 7524086, 7529871 and 115 more].
IRS1 interacts with PIK3R1 [PMID 1334490, 1381348, 7486683, 7499365, 7659087, 7680095 and 44 more].
IRS2 interacts with PIK3R1 [PMID 1334461, 8910607, 8954948, 9181473, 9233603, 9334184 and 20 more].
ITGA6 interacts with ITGB4 [PMID 2649503, 7556090, 9660880, 10671376, 10711425, 10811835 and 7 more]; LAMA1, LAMA2 [PMID 7721947]; LAMA3, LAMB3, LAMC2 [PMID 7721947, 8143784]; LAMA5 [PMID 10671376, 11733063]; LAMB1, LAMC1 [PMID 7721947, 10671376, 11733063]; LAMB2 [PMID 7721947, 10671376]; NTN1 [PMID 14602071]; RPSA [PMID 8999943, 10477615, 11054877, 18219670, 20078909].
ITGB4 interacts with LAMA1, LAMA2 [PMID 7721947]; LAMA3, LAMB3, LAMC2 [PMID 7721947, 8143784, 12867433]; LAMA5 [PMID 10671376, 11733063]; LAMB1 [PMID 7721947, 10671376, 11733063]; LAMB2 [PMID 7721947, 10671376]; LAMC1 [PMID 7721947, 10671376, 11733063, 35831314]; MET [PMID 11733063, 14602071]; NTN1 [PMID 14602071]; PIK3CA, PIK3CB, PIK3CD, PIK3CG, PIK3R1, PIK3R2, PIK3R3 [PMID 11733063]; PLEC [PMID 9247637, 9531560, 10525545, 11328943, 14517317, 19242489 and 1 more]; PTK2 [PMID 12110680, 18814027, 27178753]; PTPN11 [PMID 17158954, 18974120]; SHC1 [PMID 7556090, 9171350, 11044453, 11733063, 35831314]; VIM [PMID 12441134]; YES1 [PMID 11684709]; YWHAB, YWHAQ [PMID 12919677].
MST1R interacts with SFN, YWHAB, YWHAE, YWHAH, YWHAQ, YWHAZ [PMID 12919677, 14505491].
MYLK3 interacts with PLEC [PMID 19419971].
PAK1 interacts with RAC1 [PMID 7744004, 8107774, 9535855, 11030651, 11130076, 11134022 and 52 more].
PTK2 interacts with SRC [PMID 7515480, 7529876, 8816475, 9148935, 9822703, 10085298 and 21 more].
RHOA interacts with RTKN [PMID 8662891, 10648558, 12593858, 12879077, 14749388, 15075243 and 19 more].

Genes (66): ABL1, AKT1, AR, BAD, CASP3, CD151, CLCA1, CLCA2, COL17A1, DSP, DST, EGFR, EIF4E, EIF4EBP1, EIF6, EPHB2, ERBB2, ERBIN, FYN, GRB2, IRS1, IRS2, ITGA6, ITGB4, LAMA1, LAMA2, LAMA3, LAMA5, LAMB1, LAMB2, LAMB3, LAMC1, LAMC2, MET, MST1R, MTOR, MYLK3, NTN1, PAK1, PIK3CA, PIK3CB, PIK3CD, PIK3CG, PIK3R1, PIK3R2, PIK3R3, PLEC, PRKCA, PRKCD, PTK2, PTPN11, RAC1, RHOA, RPSA, RTKN, SFN, SHC1, SRC, TP73, VIM, YES1, YWHAB, YWHAE, YWHAH, YWHAQ, YWHAZ